Beta-carotene biosynthesis in Parastagonospora nodorum (strain SN15 / ATCC MYA-4574 / FGSC 10173) (Glume blotch fungus) (Phaeosphaeria nodorum)

Class: Carotenoid biosynthesis

Member: Bifunctional lycopene cyclase/phytoene synthase, gene SNOG_00339, UniProt Q0V6M5, EC 5.5.1.19, 2.5.1.32
  all-trans-lycopene = gamma-carotene [RHEA:32219]
  gamma-carotene = all-trans-beta-carotene [RHEA:32239]
  2 (2E,6E,10E)-geranylgeranyl diphosphate => 15-cis-phytoene + 2 diphosphate [RHEA:34475]
  2 (2E,6E,10E)-geranylgeranyl diphosphate => (1R,2R,3R)-prephytoene diphosphate + diphosphate [RHEA:22296]
  (1R,2R,3R)-prephytoene diphosphate => 15-cis-phytoene + diphosphate [RHEA:34479]
  Location: Membrane; Multi-pass membrane protein
  Evidence for the pathway: by similarity
